Possible Homo sapiens genes, matched automatically to the figure's text: DKK3, FZD7, SFRP4, FZD8, GSK3B, CTNNB1, APC

Caption: Schematic illustrating numerous small molecules and biological compounds identified in the literature that inhibit Wnt/β-catenin signaling at various points in the pathway.
Paper: Dysregulation of Wnt/β-catenin Signaling in Gastrointestinal Cancers. Bryan D. White, et al. Gastroenterology. ;142(2):219-232. PMC3285553, F4
Pathway figure: Schematic illustrating numerous small molecules and biological compounds identified in the literature that inhibit Wnt/Beta-catenin signaling at various points in the pathway
